Source: MetaCyc pathway diagram

Processes:
1. gln + H2O + 2 ATP + hydrogencarbonate => 2 H+ + carbamoyl phosphate + glu + 2 ADP + phosphate
   catalysed by: carbamoyl-phosphate synthetase A (CarA, CarB) (needs or is activated by Mg2+, K+) (inhibited by triethanolamine, tris, Li+, arg, tetramethylammonium, tetraethylammonium); CAD protein; carbamoyl-phosphate synthetase P (pyrimidine-specific carbamoyl-phosphate synthetase (large subunit), pyrimidine-specific carbamoyl-phosphate synthetase (small subunit, glutaminase subunit)); carbamoyl phosphate synthetase (CarB, CarA) (needs or is activated by Mg2+, IMP, L-ornithine, K+, ammonium) (inhibited by 6-diazo-5-oxonorleucine, 6-diazo-5-oxo-norvaline, acivicin, L-azaserine, cyanate, L-2-amino-4-oxo-5-chloropentanoate, UMP); YJL130C (inhibited by UTP); arginine-specific carbamoyl phosphate synthase (YOR303W, YJR109C)
2. asp + carbamoyl phosphate <=> phosphate + H+ + N-carbamoyl-L-aspartate
   catalysed by: PyrBI; aspartate carbamoyltransferase (PyrI, PyrB) (needs or is activated by ATP [aspartate carbamoyltransferase complex]) (inhibited by succinate [aspartate carbamoyltransferase complex], N-(phosphonacetyl)-L-aspartate [aspartate carbamoyltransferase complex], CTP [aspartate carbamoyltransferase complex]); PyrB; CAD protein; aspartate carbamoyltransferase; YJL130C (needs or is activated by UTP)
3. H+ + N-carbamoyl-L-aspartate <=> H2O + (S)-dihydroorotate
   catalysed by: PyrC; CAD protein; YLR420W
4. an electron-transfer quinone [plasma membrane] + (S)-dihydroorotate => orotate + an electron-transfer quinol [plasma membrane]
   catalysed by: PyrD (needs or is activated by FMN) (inhibited by orotate); dihydroorotate dehydrogenase
5. orotate + PRPP <=> orotidine 5'-phosphate + diphosphate
   catalysed by: AT3G54470; YML106W; PyrE; YMR271C
6. H+ + orotidine 5'-phosphate => CO2 + UMP
   catalysed by: AT3G54470; YEL021W (inhibited by 1-(5'-phospho-β-D-ribofuranosyl)barbiturate); PyrF; PyrF (inhibited by 6-phosphonouridine 5'-monophosphate)
7. UMP + ATP => UDP + ADP
   catalysed by: YKL024C; PyrH (needs or is activated by GTP) (inhibited by UTP); UMP/CMP kinase; UMP/CMP kinase (inhibited by Ap5A)
8. UDP + ATP => ADP + UTP
   catalysed by: Adk (inhibited by AMP); nucleoside diphosphate kinase; AT4G09320; nucleoside diphosphate kinase (NDK B, NDK A); Ndk
9. ATP + UTP + gln + H2O => glu + ADP + phosphate + 2 H+ + CTP
   catalysed by: CTP synthase 2; PyrG (needs or is activated by Mg2+, GTP) (inhibited by L-glutamate-5-semialdehyde, thiourea dioxide, 2-thiouridine 5'-triphosphate, CTP); PyrG; CTP synthase 1

This is the pathway superpathway of pyrimidine ribonucleotides de novo biosynthesis

Identifier: PWY0-162
